Kinetic measurements of one enzymatic reaction
Homo sapiens: unspecific monooxygenase (EC 1.14.14.1), CYP2F1 (P24903). Source: Specific dehydrogenation of 3-methylindole and epoxidation of naphthalene by recombinant human CYP2F1 expressed in lymphoblastoid cells (PMID 10383923).
  - forward direction; tissue lung; recombinant; pH 7.4, 37 °C; concentration(Skatole) 0.00025 M, concentration(unknown compound) 1.2e-07 mol, kcat 0.02167 s^-1, Vmax/Km(Skatole) 65, Km(Skatole) 1.8e-05 M

Reaction: Skatole <-> Hydrogen + 3-Methyleneindolenine (SABIO-RK)